Proposed modification strategies of flavonoids, carotenoids and chlorophyll metabolic pathways in tepals of Chinese narcissus to acquire functional color pigments
Structure of Pigment Metabolic Pathways and Their Contributions to White Tepal Color Formation of Chinese Narcissus tazetta var. chinensis cv Jinzhanyintai. Yujun Ren, et al. Int J Mol Sci. 2017 Sep;18(9):1923. PMC5618572, Figure 10

Proposed modification strategies of flavonoids, carotenoids and chlorophyll metabolic pathways in tepals of Chinese narcissus to acquire functional color pigments. (A) Reconstruction of flavonoids metabolic pathway to acquire functional anthocyanin pigments (cyanidin, delphinidin, and pelargonodin); (B) Modification of expression of some critical genes in carotenoids metabolic pathway to acquire sufficient functional carotenoids pigments; (C) Restriction of gene expression in chlorophyll breakdown and heme formation sub-pathways meanwhile increase gene expression in ALA formation, Proto IX formation and chlorophyll formation sub-pathways may produce flower with green tepal. The specific suggestions for modifications of each pathway are listed at the bottom of each section. Black filled arrows indicate the substance metabolism directions; red “X” means the decrease or deletion of the expression of negative gene(s) or sub-pathways in order to remodel the main pathway.

Candidate Homo sapiens genes, from OCR of the figure and alias matching: COX10, LYST, CACFD1, CXCL9, RUNX2, DCSTAMP, RASA1, F8, ENO1, POR, GATA3, COX15, TCF23, SLC26A4, NKX2-1, PAFAH1B1
